Curated chemical-gene interactions, Comparative Toxicogenomics Database (part 7 of 10)
Organism: Danio rerio

- the compound inhibits the reaction [RX3 gene mutant form affects the expression of PDHB mRNA] (PMID 27941970)
- the compound inhibits the reaction [RX3 gene mutant form affects the expression of PDIA4 mRNA] (PMID 27941970)
- the compound inhibits the reaction [RX3 gene mutant form affects the expression of PDLIM5B mRNA] (PMID 27941970)
- the compound inhibits the reaction [RX3 gene mutant form affects the expression of PDLIM7 mRNA] (PMID 27941970)
- the compound inhibits the reaction [RX3 gene mutant form affects the expression of PDP1 mRNA] (PMID 27941970)
- the compound inhibits the reaction [RX3 gene mutant form affects the expression of PDRG1 mRNA] (PMID 27941970)
- the compound inhibits the reaction [RX3 gene mutant form affects the expression of PDS5B mRNA] (PMID 27941970)
- the compound inhibits the reaction [RX3 gene mutant form affects the expression of PDXKA mRNA] (PMID 27941970)
- the compound inhibits the reaction [RX3 gene mutant form affects the expression of PDZD4 mRNA] (PMID 27941970)
- the compound inhibits the reaction [RX3 gene mutant form affects the expression of PDZD8 mRNA] (PMID 27941970)
- the compound inhibits the reaction [RX3 gene mutant form affects the expression of PDZRN4 mRNA] (PMID 27941970)
- the compound inhibits the reaction [RX3 gene mutant form affects the expression of PEAR1 mRNA] (PMID 27941970)
- the compound inhibits the reaction [RX3 gene mutant form affects the expression of PEBP1 mRNA] (PMID 27941970)
- the compound inhibits the reaction [RX3 gene mutant form affects the expression of PECAM1 mRNA] (PMID 27941970)
- the compound inhibits the reaction [RX3 gene mutant form affects the expression of PEX11B mRNA] (PMID 27941970)
- the compound inhibits the reaction [RX3 gene mutant form affects the expression of PEX19 mRNA] (PMID 27941970)
- the compound inhibits the reaction [RX3 gene mutant form affects the expression of PFAS mRNA] (PMID 27941970)
- the compound inhibits the reaction [RX3 gene mutant form affects the expression of PFKMB mRNA] (PMID 27941970)
- the compound inhibits the reaction [RX3 gene mutant form affects the expression of PFN2A mRNA] (PMID 27941970)
- the compound inhibits the reaction [RX3 gene mutant form affects the expression of PGAM1A mRNA] (PMID 27941970)
- the compound inhibits the reaction [RX3 gene mutant form affects the expression of PGAM2 mRNA] (PMID 27941970)
- the compound inhibits the reaction [RX3 gene mutant form affects the expression of PGAM5 mRNA] (PMID 27941970)
- the compound inhibits the reaction [RX3 gene mutant form affects the expression of PGD mRNA] (PMID 27941970)
- the compound inhibits the reaction [RX3 gene mutant form affects the expression of PGK1 mRNA] (PMID 27941970)
- the compound inhibits the reaction [RX3 gene mutant form affects the expression of PGM1 mRNA] (PMID 27941970)
- the compound inhibits the reaction [RX3 gene mutant form affects the expression of PGM2L1 mRNA] (PMID 27941970)
- the compound inhibits the reaction [RX3 gene mutant form affects the expression of PGRMC1 mRNA] (PMID 27941970)
- the compound inhibits the reaction [RX3 gene mutant form affects the expression of PGS1 mRNA] (PMID 27941970)
- the compound inhibits the reaction [RX3 gene mutant form affects the expression of PHACTR3A mRNA] (PMID 27941970)
- the compound inhibits the reaction [RX3 gene mutant form affects the expression of PHB mRNA] (PMID 27941970)
- the compound inhibits the reaction [RX3 gene mutant form affects the expression of PHB2A mRNA] (PMID 27941970)
- the compound inhibits the reaction [RX3 gene mutant form affects the expression of PHB2B mRNA] (PMID 27941970)
- the compound inhibits the reaction [RX3 gene mutant form affects the expression of PHF21AA mRNA] (PMID 27941970)
- the compound inhibits the reaction [RX3 gene mutant form affects the expression of PHF23A mRNA] (PMID 27941970)
- the compound inhibits the reaction [RX3 gene mutant form affects the expression of PHKB mRNA] (PMID 27941970)
- the compound inhibits the reaction [RX3 gene mutant form affects the expression of PHLDB1A mRNA] (PMID 27941970)
- the compound inhibits the reaction [RX3 gene mutant form affects the expression of PHYHD1 mRNA] (PMID 27941970)
- the compound inhibits the reaction [RX3 gene mutant form affects the expression of PHYHIPLB mRNA] (PMID 27941970)
- the compound inhibits the reaction [RX3 gene mutant form affects the expression of PIGK mRNA] (PMID 27941970)
- the compound inhibits the reaction [RX3 gene mutant form affects the expression of PIK3CB mRNA] (PMID 27941970)
- the compound inhibits the reaction [RX3 gene mutant form affects the expression of PIK3R3A mRNA] (PMID 27941970)
- the compound inhibits the reaction [RX3 gene mutant form affects the expression of PIK3R4 mRNA] (PMID 27941970)
- the compound inhibits the reaction [RX3 gene mutant form affects the expression of PIM1 mRNA] (PMID 27941970)
- the compound inhibits the reaction [RX3 gene mutant form affects the expression of PIM2 mRNA] (PMID 27941970)
- the compound inhibits the reaction [RX3 gene mutant form affects the expression of PIM3 mRNA] (PMID 27941970)
- the compound inhibits the reaction [RX3 gene mutant form affects the expression of PIP4K2CA mRNA] (PMID 27941970)
- the compound inhibits the reaction [RX3 gene mutant form affects the expression of PITHD1 mRNA] (PMID 27941970)
- the compound inhibits the reaction [RX3 gene mutant form affects the expression of PITPNAA mRNA] (PMID 27941970)
- the compound inhibits the reaction [RX3 gene mutant form affects the expression of PITPNB mRNA] (PMID 27941970)
- the compound inhibits the reaction [RX3 gene mutant form affects the expression of PITRM1 mRNA] (PMID 27941970)
- the compound inhibits the reaction [RX3 gene mutant form affects the expression of PITX1 mRNA] (PMID 27941970)
- the compound inhibits the reaction [RX3 gene mutant form affects the expression of PKN3 mRNA] (PMID 27941970)
- the compound inhibits the reaction [RX3 gene mutant form affects the expression of PLA2G12B mRNA] (PMID 27941970)
- the compound inhibits the reaction [RX3 gene mutant form affects the expression of PLA2G15 mRNA] (PMID 27941970)
- the compound inhibits the reaction [RX3 gene mutant form affects the expression of PLA2G1B mRNA] (PMID 27941970)
- the compound inhibits the reaction [RX3 gene mutant form affects the expression of PLA2G4AA mRNA] (PMID 27941970)
- the compound inhibits the reaction [RX3 gene mutant form affects the expression of PLAA mRNA] (PMID 27941970)
- the compound inhibits the reaction [RX3 gene mutant form affects the expression of PLAGL2 mRNA] (PMID 27941970)
- the compound inhibits the reaction [RX3 gene mutant form affects the expression of PLAT mRNA] (PMID 27941970)
- the compound inhibits the reaction [RX3 gene mutant form affects the expression of PLCD1A mRNA] (PMID 27941970)
- the compound inhibits the reaction [RX3 gene mutant form affects the expression of PLCD3B mRNA] (PMID 27941970)
- the compound inhibits the reaction [RX3 gene mutant form affects the expression of PLCD4B mRNA] (PMID 27941970)
- the compound inhibits the reaction [RX3 gene mutant form affects the expression of PLD1B mRNA] (PMID 27941970)
- the compound inhibits the reaction [RX3 gene mutant form affects the expression of PLEKHA1A mRNA] (PMID 27941970)
- the compound inhibits the reaction [RX3 gene mutant form affects the expression of PLEKHA3 mRNA] (PMID 27941970)
- the compound inhibits the reaction [RX3 gene mutant form affects the expression of PLEKHF2 mRNA] (PMID 27941970)
- the compound inhibits the reaction [RX3 gene mutant form affects the expression of PLEKHG5A mRNA] (PMID 27941970)
- the compound inhibits the reaction [RX3 gene mutant form affects the expression of PLIN2 mRNA] (PMID 27941970)
- the compound inhibits the reaction [RX3 gene mutant form affects the expression of PLK2A mRNA] (PMID 27941970)
- the compound inhibits the reaction [RX3 gene mutant form affects the expression of PLK4 mRNA] (PMID 27941970)
- the compound inhibits the reaction [RX3 gene mutant form affects the expression of PLPBP mRNA] (PMID 27941970)
- the compound inhibits the reaction [RX3 gene mutant form affects the expression of PLPP7 mRNA] (PMID 27941970)
- the compound inhibits the reaction [RX3 gene mutant form affects the expression of PLXNA4 mRNA] (PMID 27941970)
- the compound inhibits the reaction [RX3 gene mutant form affects the expression of PLXNB2A.1 mRNA] (PMID 27941970)
- the compound inhibits the reaction [RX3 gene mutant form affects the expression of PLXNC1 mRNA] (PMID 27941970)
- the compound inhibits the reaction [RX3 gene mutant form affects the expression of PMELA mRNA] (PMID 27941970)
- the compound inhibits the reaction [RX3 gene mutant form affects the expression of PMP22A mRNA] (PMID 27941970)
- the compound inhibits the reaction [RX3 gene mutant form affects the expression of PMP22B mRNA] (PMID 27941970)
- the compound inhibits the reaction [RX3 gene mutant form affects the expression of PMPCB mRNA] (PMID 27941970)
- the compound inhibits the reaction [RX3 gene mutant form affects the expression of PNKP mRNA] (PMID 27941970)
- the compound inhibits the reaction [RX3 gene mutant form affects the expression of PNPO mRNA] (PMID 27941970)
- the compound inhibits the reaction [RX3 gene mutant form affects the expression of PNRC2 mRNA] (PMID 27941970)
- the compound inhibits the reaction [RX3 gene mutant form affects the expression of POC1BL mRNA] (PMID 27941970)
- the compound inhibits the reaction [RX3 gene mutant form affects the expression of POFUT4 mRNA] (PMID 27941970)
- the compound inhibits the reaction [RX3 gene mutant form affects the expression of POGLUT3 mRNA] (PMID 27941970)
- the compound inhibits the reaction [RX3 gene mutant form affects the expression of POLR1A mRNA] (PMID 27941970)
- the compound inhibits the reaction [RX3 gene mutant form affects the expression of POLR1B mRNA] (PMID 27941970)
- the compound inhibits the reaction [RX3 gene mutant form affects the expression of POLR1C mRNA] (PMID 27941970)
- the compound inhibits the reaction [RX3 gene mutant form affects the expression of POLR1D mRNA] (PMID 27941970)
- the compound inhibits the reaction [RX3 gene mutant form affects the expression of POLR1E mRNA] (PMID 27941970)
- the compound inhibits the reaction [RX3 gene mutant form affects the expression of POLR1F mRNA] (PMID 27941970)
- the compound inhibits the reaction [RX3 gene mutant form affects the expression of POLR3H mRNA] (PMID 27941970)
- the compound inhibits the reaction [RX3 gene mutant form affects the expression of POLRMT mRNA] (PMID 27941970)
- the compound inhibits the reaction [RX3 gene mutant form affects the expression of PON1 mRNA] (PMID 27941970)
- the compound inhibits the reaction [RX3 gene mutant form affects the expression of POP4 mRNA] (PMID 27941970)
- the compound inhibits the reaction [RX3 gene mutant form affects the expression of POP5 mRNA] (PMID 27941970)
- the compound inhibits the reaction [RX3 gene mutant form affects the expression of POPDC2 mRNA] (PMID 27941970)
- the compound inhibits the reaction [RX3 gene mutant form affects the expression of PORCN mRNA] (PMID 27941970)
- the compound inhibits the reaction [RX3 gene mutant form affects the expression of POSTNB mRNA] (PMID 27941970)
- the compound inhibits the reaction [RX3 gene mutant form affects the expression of POU3F3A mRNA] (PMID 27941970)
- the compound inhibits the reaction [RX3 gene mutant form affects the expression of POU4F2 mRNA] (PMID 27941970)
- the compound inhibits the reaction [RX3 gene mutant form affects the expression of PPA1B mRNA] (PMID 27941970)
- the compound inhibits the reaction [RX3 gene mutant form affects the expression of PPAP2D mRNA] (PMID 27941970)
- the compound inhibits the reaction [RX3 gene mutant form affects the expression of PPARGC1A mRNA] (PMID 27941970)
- the compound inhibits the reaction [RX3 gene mutant form affects the expression of PPDPFB mRNA] (PMID 27941970)
- the compound inhibits the reaction [RX3 gene mutant form affects the expression of PPFIA3 mRNA] (PMID 27941970)
- the compound inhibits the reaction [RX3 gene mutant form affects the expression of PPFIA4 mRNA] (PMID 27941970)
- the compound inhibits the reaction [RX3 gene mutant form affects the expression of PPIAA mRNA] (PMID 27941970)
- the compound inhibits the reaction [RX3 gene mutant form affects the expression of PPID mRNA] (PMID 27941970)
- the compound inhibits the reaction [RX3 gene mutant form affects the expression of PPIFB mRNA] (PMID 27941970)
- the compound inhibits the reaction [RX3 gene mutant form affects the expression of PPIL1 mRNA] (PMID 27941970)
- the compound inhibits the reaction [RX3 gene mutant form affects the expression of PPIP5K1A mRNA] (PMID 27941970)
- the compound inhibits the reaction [RX3 gene mutant form affects the expression of PPL mRNA] (PMID 27941970)
- the compound inhibits the reaction [RX3 gene mutant form affects the expression of PPM1E mRNA] (PMID 27941970)
- the compound inhibits the reaction [RX3 gene mutant form affects the expression of PPM1K mRNA] (PMID 27941970)
- the compound inhibits the reaction [RX3 gene mutant form affects the expression of PPP1R14AB mRNA] (PMID 27941970)
- the compound inhibits the reaction [RX3 gene mutant form affects the expression of PPP1R14BA mRNA] (PMID 27941970)
- the compound inhibits the reaction [RX3 gene mutant form affects the expression of PPP1R1C mRNA] (PMID 27941970)
- the compound inhibits the reaction [RX3 gene mutant form affects the expression of PPP1R27A mRNA] (PMID 27941970)
- the compound inhibits the reaction [RX3 gene mutant form affects the expression of PPP1R3AA mRNA] (PMID 27941970)
- the compound inhibits the reaction [RX3 gene mutant form affects the expression of PPP1R3B mRNA] (PMID 27941970)
- the compound inhibits the reaction [RX3 gene mutant form affects the expression of PPP1R9A mRNA] (PMID 27941970)
- the compound inhibits the reaction [RX3 gene mutant form affects the expression of PPP1R9ALB mRNA] (PMID 27941970)
- the compound inhibits the reaction [RX3 gene mutant form affects the expression of PPP2CA mRNA] (PMID 27941970)
- the compound inhibits the reaction [RX3 gene mutant form affects the expression of PPP2CB mRNA] (PMID 27941970)
- the compound inhibits the reaction [RX3 gene mutant form affects the expression of PPP2R1B mRNA] (PMID 27941970)
- the compound inhibits the reaction [RX3 gene mutant form affects the expression of PPP3R1A mRNA] (PMID 27941970)
- the compound inhibits the reaction [RX3 gene mutant form affects the expression of PPP6R3 mRNA] (PMID 27941970)
- the compound inhibits the reaction [RX3 gene mutant form affects the expression of PPRC1 mRNA] (PMID 27941970)
- the compound inhibits the reaction [RX3 gene mutant form affects the expression of PPWD1 mRNA] (PMID 27941970)
- the compound inhibits the reaction [RX3 gene mutant form affects the expression of PRDM16 mRNA] (PMID 27941970)
- the compound inhibits the reaction [RX3 gene mutant form affects the expression of PRDM1A mRNA] (PMID 27941970)
- the compound inhibits the reaction [RX3 gene mutant form affects the expression of PRDM4 mRNA] (PMID 27941970)
- the compound inhibits the reaction [RX3 gene mutant form affects the expression of PRDM8B mRNA] (PMID 27941970)
- the compound inhibits the reaction [RX3 gene mutant form affects the expression of PRDM9 mRNA] (PMID 27941970)
- the compound inhibits the reaction [RX3 gene mutant form affects the expression of PRDX2 mRNA] (PMID 27941970)
- the compound inhibits the reaction [RX3 gene mutant form affects the expression of PRDX3 mRNA] (PMID 27941970)
- the compound inhibits the reaction [RX3 gene mutant form affects the expression of PRDX4 mRNA] (PMID 27941970)
- the compound inhibits the reaction [RX3 gene mutant form affects the expression of PRDX5 mRNA] (PMID 27941970)
- the compound inhibits the reaction [RX3 gene mutant form affects the expression of PRELID1A mRNA] (PMID 27941970)
- the compound inhibits the reaction [RX3 gene mutant form affects the expression of PRELID3B mRNA] (PMID 27941970)
- the compound inhibits the reaction [RX3 gene mutant form affects the expression of PREX1 mRNA] (PMID 27941970)
- the compound inhibits the reaction [RX3 gene mutant form affects the expression of PRIMPOL mRNA] (PMID 27941970)
- the compound inhibits the reaction [RX3 gene mutant form affects the expression of PRKAA2 mRNA] (PMID 27941970)
- the compound inhibits the reaction [RX3 gene mutant form affects the expression of PRKAB1B mRNA] (PMID 27941970)
- the compound inhibits the reaction [RX3 gene mutant form affects the expression of PRKACAA mRNA] (PMID 27941970)
- the compound inhibits the reaction [RX3 gene mutant form affects the expression of PRKAG1 mRNA] (PMID 27941970)
- the compound inhibits the reaction [RX3 gene mutant form affects the expression of PRKAR1B mRNA] (PMID 27941970)
- the compound inhibits the reaction [RX3 gene mutant form affects the expression of PRKCDB mRNA] (PMID 27941970)
- the compound inhibits the reaction [RX3 gene mutant form affects the expression of PRKCEA mRNA] (PMID 27941970)
- the compound inhibits the reaction [RX3 gene mutant form affects the expression of PRKCI mRNA] (PMID 27941970)
- the compound inhibits the reaction [RX3 gene mutant form affects the expression of PRKG1B mRNA] (PMID 27941970)
- the compound inhibits the reaction [RX3 gene mutant form affects the expression of PRMT1 mRNA] (PMID 27941970)
- the compound inhibits the reaction [RX3 gene mutant form affects the expression of PRMT3 mRNA] (PMID 27941970)
- the compound inhibits the reaction [RX3 gene mutant form affects the expression of PRMT7 mRNA] (PMID 27941970)
- the compound inhibits the reaction [RX3 gene mutant form affects the expression of PRNPRS3 mRNA] (PMID 27941970)
- the compound inhibits the reaction [RX3 gene mutant form affects the expression of PROB1 mRNA] (PMID 27941970)
- the compound inhibits the reaction [RX3 gene mutant form affects the expression of PROCA1 mRNA] (PMID 27941970)
- the compound inhibits the reaction [RX3 gene mutant form affects the expression of PROX3 mRNA] (PMID 27941970)
- the compound inhibits the reaction [RX3 gene mutant form affects the expression of PRP19 mRNA] (PMID 27941970)
- the compound inhibits the reaction [RX3 gene mutant form affects the expression of PRPF18 mRNA] (PMID 27941970)
- the compound inhibits the reaction [RX3 gene mutant form affects the expression of PRPS1A mRNA] (PMID 27941970)
- the compound inhibits the reaction [RX3 gene mutant form affects the expression of PRR14 mRNA] (PMID 27941970)
- the compound inhibits the reaction [RX3 gene mutant form affects the expression of PRR33 mRNA] (PMID 27941970)
- the compound inhibits the reaction [RX3 gene mutant form affects the expression of PRRG2 mRNA] (PMID 27941970)
- the compound inhibits the reaction [RX3 gene mutant form affects the expression of PRSS60.2 mRNA] (PMID 27941970)
- the compound inhibits the reaction [RX3 gene mutant form affects the expression of PSD2 mRNA] (PMID 27941970)
- the compound inhibits the reaction [RX3 gene mutant form affects the expression of PSEN2 mRNA] (PMID 27941970)
- the compound inhibits the reaction [RX3 gene mutant form affects the expression of PSENEN mRNA] (PMID 27941970)
- the compound inhibits the reaction [RX3 gene mutant form affects the expression of PSMA3 mRNA] (PMID 27941970)
- the compound inhibits the reaction [RX3 gene mutant form affects the expression of PSMB1 mRNA] (PMID 27941970)
- the compound inhibits the reaction [RX3 gene mutant form affects the expression of PSMB2 mRNA] (PMID 27941970)
- the compound inhibits the reaction [RX3 gene mutant form affects the expression of PSMB3 mRNA] (PMID 27941970)
- the compound inhibits the reaction [RX3 gene mutant form affects the expression of PSMB7 mRNA] (PMID 27941970)
- the compound inhibits the reaction [RX3 gene mutant form affects the expression of PSMC4 mRNA] (PMID 27941970)
- the compound inhibits the reaction [RX3 gene mutant form affects the expression of PSMC6 mRNA] (PMID 27941970)
- the compound inhibits the reaction [RX3 gene mutant form affects the expression of PSMD14 mRNA] (PMID 27941970)
- the compound inhibits the reaction [RX3 gene mutant form affects the expression of PSMD5 mRNA] (PMID 27941970)
- the compound inhibits the reaction [RX3 gene mutant form affects the expression of PSMD8 mRNA] (PMID 27941970)
- the compound inhibits the reaction [RX3 gene mutant form affects the expression of PSME3 mRNA] (PMID 27941970)
- the compound inhibits the reaction [RX3 gene mutant form affects the expression of PSMF1 mRNA] (PMID 27941970)
- the compound inhibits the reaction [RX3 gene mutant form affects the expression of PSMG2 mRNA] (PMID 27941970)
- the compound inhibits the reaction [RX3 gene mutant form affects the expression of PSPC1 mRNA] (PMID 27941970)
- the compound inhibits the reaction [RX3 gene mutant form affects the expression of PTBP1A mRNA] (PMID 27941970)
- the compound inhibits the reaction [RX3 gene mutant form affects the expression of PTDSS1B mRNA] (PMID 27941970)
- the compound inhibits the reaction [RX3 gene mutant form affects the expression of PTDSS2 mRNA] (PMID 27941970)
- the compound inhibits the reaction [RX3 gene mutant form affects the expression of PTGDSB.2 mRNA] (PMID 27941970)
- the compound inhibits the reaction [RX3 gene mutant form affects the expression of PTGIS mRNA] (PMID 27941970)
- the compound inhibits the reaction [O,O-diethyl O-3,5,6-trichloro-2-pyridyl phosphate results in increased expression of PTH1A mRNA] (PMID 27655295)
- the compound inhibits the reaction [RX3 gene mutant form affects the expression of PTK2AB mRNA] (PMID 27941970)
- the compound inhibits the reaction [RX3 gene mutant form affects the expression of PTP4A2A mRNA] (PMID 27941970)
- the compound inhibits the reaction [RX3 gene mutant form affects the expression of PTPMT1 mRNA] (PMID 27941970)
- the compound inhibits the reaction [RX3 gene mutant form affects the expression of PTPN20 mRNA] (PMID 27941970)
- the compound inhibits the reaction [RX3 gene mutant form affects the expression of PTPN21 mRNA] (PMID 27941970)
- the compound inhibits the reaction [RX3 gene mutant form affects the expression of PTPN23A mRNA] (PMID 27941970)
- the compound inhibits the reaction [RX3 gene mutant form affects the expression of PTPN3 mRNA] (PMID 27941970)
- the compound inhibits the reaction [RX3 gene mutant form affects the expression of PTPN4A mRNA] (PMID 27941970)
- the compound inhibits the reaction [RX3 gene mutant form affects the expression of PTPRFA mRNA] (PMID 27941970)
- the compound inhibits the reaction [RX3 gene mutant form affects the expression of PTPRO mRNA] (PMID 27941970)
- the compound inhibits the reaction [RX3 gene mutant form affects the expression of PTPRZ1B mRNA] (PMID 27941970)
- the compound inhibits the reaction [RX3 gene mutant form affects the expression of PUS1 mRNA] (PMID 27941970)
- the compound inhibits the reaction [RX3 gene mutant form affects the expression of PVALB1 mRNA] (PMID 27941970)
- the compound inhibits the reaction [RX3 gene mutant form affects the expression of PVALB3 mRNA] (PMID 27941970)
- the compound inhibits the reaction [RX3 gene mutant form affects the expression of PVALB8 mRNA] (PMID 27941970)
- the compound inhibits the reaction [RX3 gene mutant form affects the expression of PVALB9 mRNA] (PMID 27941970)
- the compound inhibits the reaction [RX3 gene mutant form affects the expression of PVRL2L mRNA] (PMID 27941970)
- the compound inhibits the reaction [RX3 gene mutant form affects the expression of PWP1 mRNA] (PMID 27941970)
- the compound inhibits the reaction [RX3 gene mutant form affects the expression of PXK mRNA] (PMID 27941970)
- the compound inhibits the reaction [RX3 gene mutant form affects the expression of PYCARD mRNA] (PMID 27941970)
- the compound inhibits the reaction [RX3 gene mutant form affects the expression of PYYA mRNA] (PMID 27941970)
- the compound inhibits the reaction [RX3 gene mutant form affects the expression of QSER1 mRNA] (PMID 27941970)
- the compound inhibits the reaction [RX3 gene mutant form affects the expression of QTGAL mRNA] (PMID 27941970)
- the compound inhibits the reaction [RX3 gene mutant form affects the expression of QTRT2 mRNA] (PMID 27941970)
- the compound inhibits the reaction [RX3 gene mutant form affects the expression of RAB11AL mRNA] (PMID 27941970)
- the compound inhibits the reaction [RX3 gene mutant form affects the expression of RAB11BA mRNA] (PMID 27941970)
- the compound inhibits the reaction [RX3 gene mutant form affects the expression of RAB20 mRNA] (PMID 27941970)
- the compound inhibits the reaction [RX3 gene mutant form affects the expression of RAB33BA mRNA] (PMID 27941970)
- the compound inhibits the reaction [RX3 gene mutant form affects the expression of RAB39BB mRNA] (PMID 27941970)
- the compound inhibits the reaction [RX3 gene mutant form affects the expression of RAB3AB mRNA] (PMID 27941970)
- the compound inhibits the reaction [RX3 gene mutant form affects the expression of RAB3C mRNA] (PMID 27941970)
- the compound inhibits the reaction [RX3 gene mutant form affects the expression of RAB3GAP2 mRNA] (PMID 27941970)
- the compound inhibits the reaction [RX3 gene mutant form affects the expression of RAB40C mRNA] (PMID 27941970)
- the compound inhibits the reaction [RX3 gene mutant form affects the expression of RAB7 mRNA] (PMID 27941970)
- the compound inhibits the reaction [RX3 gene mutant form affects the expression of RABGEF1L mRNA] (PMID 27941970)
- the compound inhibits the reaction [RX3 gene mutant form affects the expression of RABGGTB mRNA] (PMID 27941970)
- the compound inhibits the reaction [RX3 gene mutant form affects the expression of RABIF mRNA] (PMID 27941970)
- the compound inhibits the reaction [RX3 gene mutant form affects the expression of RAD18 mRNA] (PMID 27941970)
- the compound inhibits the reaction [RX3 gene mutant form affects the expression of RAD21A mRNA] (PMID 27941970)
- the compound inhibits the reaction [RX3 gene mutant form affects the expression of RAD23AB mRNA] (PMID 27941970)
- the compound inhibits the reaction [RX3 gene mutant form affects the expression of RAD23B mRNA] (PMID 27941970)
- the compound inhibits the reaction [RX3 gene mutant form affects the expression of RAE1 mRNA] (PMID 27941970)
- the compound inhibits the reaction [RX3 gene mutant form affects the expression of RAF1B mRNA] (PMID 27941970)
- the compound inhibits the reaction [RX3 gene mutant form affects the expression of RALAB mRNA] (PMID 27941970)
- the compound inhibits the reaction [RX3 gene mutant form affects the expression of RALBP1 mRNA] (PMID 27941970)
- the compound inhibits the reaction [RX3 gene mutant form affects the expression of RALGAPB mRNA] (PMID 27941970)
- the compound inhibits the reaction [RX3 gene mutant form affects the expression of RAPGEF3 mRNA] (PMID 27941970)
- the compound inhibits the reaction [RX3 gene mutant form affects the expression of RAPH1A mRNA] (PMID 27941970)
- the compound inhibits the reaction [RX3 gene mutant form affects the expression of RARAA mRNA] (PMID 27941970)
- the compound inhibits the reaction [RX3 gene mutant form affects the expression of RARGA mRNA] (PMID 27941970)
- the compound inhibits the reaction [RX3 gene mutant form affects the expression of RASA1B mRNA] (PMID 27941970)
- the compound inhibits the reaction [RX3 gene mutant form affects the expression of RASIP1 mRNA] (PMID 27941970)
- the compound inhibits the reaction [RX3 gene mutant form affects the expression of RASL11B mRNA] (PMID 27941970)
- the compound inhibits the reaction [RX3 gene mutant form affects the expression of RASSF3 mRNA] (PMID 27941970)
- the compound inhibits the reaction [RX3 gene mutant form affects the expression of RASSF7B mRNA] (PMID 27941970)
- the compound inhibits the reaction [RX3 gene mutant form affects the expression of RAVER2 mRNA] (PMID 27941970)
- the compound inhibits the reaction [RX3 gene mutant form affects the expression of RBBP9 mRNA] (PMID 27941970)
- the compound inhibits the reaction [RX3 gene mutant form affects the expression of RBFOX1 mRNA] (PMID 27941970)
- the compound inhibits the reaction [RX3 gene mutant form affects the expression of RBM19 mRNA] (PMID 27941970)
- the compound inhibits the reaction [RX3 gene mutant form affects the expression of RBM24A mRNA] (PMID 27941970)
- the compound inhibits the reaction [RX3 gene mutant form affects the expression of RBM28 mRNA] (PMID 27941970)
- the compound inhibits the reaction [RX3 gene mutant form affects the expression of RBM34 mRNA] (PMID 27941970)
- the compound inhibits the reaction [RX3 gene mutant form affects the expression of RBM39A mRNA] (PMID 27941970)
- the compound inhibits the reaction [RX3 gene mutant form affects the expression of RBM4.1 mRNA] (PMID 27941970)
- the compound inhibits the reaction [RX3 gene mutant form affects the expression of RBM47 mRNA] (PMID 27941970)
- the compound inhibits the reaction [RX3 gene mutant form affects the expression of RBM7 mRNA] (PMID 27941970)
- the compound inhibits the reaction [RX3 gene mutant form affects the expression of RCOR2 mRNA] (PMID 27941970)
- the compound inhibits the reaction [RX3 gene mutant form affects the expression of RCVRN3 mRNA] (PMID 27941970)

Compound: Dexamethasone (MeSH D003907)
